srebf2 (ZFIN:ZDB-GENE-070410-8)
GO-CAM causal activity model. Organism: Danio rerio.

Annotated activities:
- srebf2 acts causally upstream of or within liver development [genetic interaction: PMID 26884397]